A compound

Properties
  Formula: C17H27N3O16P2
  Exact mass: 591.0867
  Mol weight: 591.35

Reactions
  UDP-2-acetamido-2,6-dideoxy-beta-L-talose <=> this compound (R10676, EC 5.1.3.28)
  this compound <=> UDP-2,6-dideoxy-2-acetamidino-beta-L-galactose (R12584)

Pathways
  O-Antigen nucleotide sugar biosynthesis (map00541)
  Metabolic pathways (map01100)
  Biosynthesis of nucleotide sugars (map01250)

Modules
  UDP-L-FucNAc biosynthesis, UDP-GlcNAc => UDP-L-FucNAc (M00923)

Classification
  Nucleotide sugars [br08020.html] > Monosaccharides vs nucleotides

This compound is UDP-N-acetyl-beta-L-fucosamine.
KEGG compound C20774

Cross-references
  PubChem: 254741241
